SSO1, Sso1p (Saccharomyces cerevisiae S288c)

Lipid-related gene in the LIPID MAPS Proteome Database (LMP006959). Gene ID 855844. UniProt P32867.

Synonyms: -
Alternate names: Sso1p
Function: Required for vesicle fusion with the plasma membrane.
Similarity: Belongs to the syntaxin family. {ECO:0000305}.
Similarity: Contains 1 t-SNARE coiled-coil homology domain. {ECO:0000255 PROSITE-ProRule:PRU00202}.
Subcellular Location: Membrane {ECO:0000305}; Single-pass type IV membrane protein {ECO:0000305}.
KEGG pathways: SNARE interactions in vesicular transport
Reactome pathways: Disinhibition of SNARE formation; Platelet activation, signaling and aggregation; Response to elevated platelet cytosolic Ca2+
GO function: phosphatidic acid binding (IDA); phosphatidylinositol-3,4-bisphosphate binding (IDA); phosphatidylinositol-3,5-bisphosphate binding (IDA); phosphatidylinositol-4,5-bisphosphate binding (IDA); SNAP receptor activity (IDA)
GO process: ascospore formation (IMP); ascospore-type prospore assembly (IMP); intracellular protein transport (IEA); vesicle fusion (IDA)
GO component: fungal-type vacuole membrane (IDA); integral component of membrane (IEA); plasma membrane (IDA); prospore membrane (IDA); SNARE complex (IDA)
Domains: Syntaxin, N-terminal domain; Syntaxin/epimorphin, conserved site; Target SNARE coiled-coil domain; t-SNARE